Organism: Bacillus subtilis 168
Source: SubtiWiki

Genes in order:
1. rhaR (BSU_31210): transcriptional regulator (DeoR family)
2. rhaB (BSU_31200): rhamnulokinase
3. rhaM (BSU_31190): mutarotase
4. rhaA (BSU_31180): L-rhamnose isomerase

Repressed by: ccpA, rhaR
Sigma factor: sigA

Operon: rhaR to rhaA operon
